Reaction: CO2 (MNXM13) + (3Z,6Z,9Z,12Z,15Z,19Z,22Z,25Z,28Z)hentriaconta-3,6,9,12,15,19,22,25,28-nonaene (MNXM45128) + CoA (MNXM727276) = 16-hydroxy-hentriaconta-3,6,9,12,19,22,25,28-octaene-15-oyl-CoA (MNXM97374)
Mass and charge balanced.

The same reaction in each source database:
- ModelSEED: 16-hydroxy-hentriaconta-3,6,9,12,19,22,25,28-octaene-15-oyl-CoA = CoA + CO2 + 3,6,9,12,15,19,22,25,28-hentriacontanonaene

Names: RXN-13246.c
EC numbers: 1.3.1.-
Source identifiers: ModelSEED rxn23504
MetaNetX MNXR176634
